Pathway figure: Long Non-Coding RNAs and the Molecular Mechanisms Involved in Insulin Resistance
Paper: Role of Long Non-Coding RNAs and the Molecular Mechanisms Involved in Insulin Resistance. Vianet Argelia Tello-Flores, et al. Int J Mol Sci. 2021 Jul;22(14):7256. PMC8306787, F4
Candidate Homo sapiens genes, from OCR of the figure and alias matching: H19, MALAT1, MEG3, MIAT, CRTC2, HNF4A, ATF4, FAS, PC, LOXL2

Caption: lncRNAs and transcription factors related to the development of IR. (a) Lipogenic activity is associated with elevated levels of H19, MALAT1, MEG3, and MIAT and their interaction with nuclear proteins, such as element-binding transcription factor 1c (SREBP-1c), proliferator-activated receptor gamma PPARγ, and forkhead box O1 (FoxO1), and in consequence, the expression of lipogenic genes is promoted, e.g., acetyl-CoA carboxylase 1 (ACC1), fatty acid synthase (FAS), and cytochrome C oxidase (SCO1), as well as other proteins such as lysyl oxidase-like 2 (LOXL2) by MIAT, which leads to the accumulation of lipids. (b) MEG3 upregulation activates CREB-regulated transcriptional coactivator (CRTC2), which in turn activates (cAMP response element-binding protein) CREB by binding to activating transcription factor 4 (ATF4) and FoxO1; in addition, hepatocyte nuclear factor 4 alpha (HNF4A) and FoxO1 are activated by H19 overexpression, which induces gluconeogenesis. In contrast, H19 downregulation promotes the transcription of FoxO1 and the gluconeogenic genes. (c) MALAT1 overexpression induces the expression of zeste polycomb homolog 2 (EZH2)/polycomb repressive complex 2 (PRC2), monocyte chemoattractant protein-1 (MCP-1), and serum amyloid antigen 3 (SAA3), which in turn promote the elevation of interleukins 6 and 1β, and tumor necrosis factor-alpha (TNF-α). Additionally, the expression of H19 induces the dephosphorylation of protein kinase B (AKT) and nitric oxide synthase (eNOS), and adenine dinucleotide phosphate oxidase (NADPH) and TNF-α levels increase as a result of the expression of c-Jun-N-terminal kinases (JNK) due to MIAT. (d) MEG3 downregulation promotes miR-140-5p expression, which is related to cellular senescence. Overexpression of MALAT1 activates polypyrimidine tract-binding protein 1 (PTBPI), which is involved in pancreatic β-cell dysfunction. MIAT downregulation affects the phosphatidylinositol 3-kinase/protein kinase B (PI3K/AKT) pathway signaling, decreasing insulin sensitivity and cell viability.
